Pathway figure: Key lncRNA-mediated regulatory mechanisms of VEGF in Epithelial Ovarian Cancer
Paper: Long non-coding RNAs and VEGF in ovarian cancer: mechanisms and therapeutic potential. Alqassem H. Abuarqoub, et al. J Ovarian Res. 2026;19(NA). PMC12958598, F2

Caption: Key lncRNA-mediated regulatory mechanisms of VEGF in Epithelial Ovarian Cancer. This diagram illustrates two primary pathways by which lncRNAs regulate VEGF expression. A Hypoxia-Driven Regulation: Under hypoxic conditions, HIF-1α is stabilized. The lncRNA HOTTIP further promotes HIF-1α stability, leading to its translocation to the nucleus. There, HIF-1α acts as a transcription factor, binding to the promoter region of the VEGF gene and upregulating its expression, which in turn promotes angiogenesis. B ceRNA (miRNA Sponging) Mechanism: The lncRNA (e.g., circRhoC) acts as a molecular sponge for a specific microRNA (e.g., miR-302e). By sequestering the miRNA, the lncRNA prevents it from binding to its target site on the VEGF mRNA. This relieves the miRNA-mediated repression, leading to increased VEGF protein translation and enhanced angiogenesis
